Tnfrsf4: innate immunity interactions
Curated in InnateDB. Organism: Mus musculus.

Nfkb1 interacts with Tnfrsf4 (physical association; Tnfrsf4 dna). electrophoretic mobility supershift assay, T cell, T-cell lymphoma cell, PMID 17641042; chromatin immunoprecipitation assays, T cell, T-cell lymphoma cell, PMID 17641042
Rela interacts with Tnfrsf4 (physical association; Tnfrsf4 dna). electrophoretic mobility supershift assay, T cell, T-cell lymphoma cell, PMID 17641042
Sp1 interacts with Tnfrsf4 (physical association; Tnfrsf4 dna). electrophoretic mobility supershift assay, T cell, T-cell lymphoma cell, PMID 17641042
Sp3 interacts with Tnfrsf4 (physical association; Tnfrsf4 dna). electrophoretic mobility supershift assay, T cell, T-cell lymphoma cell, PMID 17641042
Stat4 interacts with Tnfrsf4 (transcriptional regulation; Tnfrsf4 dna). chromatin immunoprecipitation array, CD4-positive helper T cell, PMID 19710469
Yy1 interacts with Tnfrsf4 (physical association; Tnfrsf4 dna). electrophoretic mobility supershift assay, T cell, T-cell lymphoma cell, PMID 17641042